1-aminomethylphosphonic acid
Homo sapiens, Comparative Toxicogenomics Database, MeSH C036423

1-aminomethylphosphonic acid results in increased expression of protein:
- CASP9, CDKN1A, TP53 (PMID 23983455)

1-aminomethylphosphonic acid results in increased activity of protein:
- CASP3 (PMID 23983455)

1-aminomethylphosphonic acid results in decreased expression of protein:
- CCND3 (PMID 23983455)

1-aminomethylphosphonic acid results in increased cleavage of protein:
- PARP1 (PMID 23983455)

Interactions in context:
- [1-aminomethylphosphonic acid co-treated with methoxyacetic acid] results in decreased expression of BIRC2 protein (PMID 26006246)
- [1-aminomethylphosphonic acid co-treated with methoxyacetic acid] results in decreased expression of BIRC3 protein (PMID 26006246)
- [1-aminomethylphosphonic acid co-treated with methoxyacetic acid] results in increased cleavage of and results in increased activity of CASP3 protein (PMID 26006246)
- [1-aminomethylphosphonic acid co-treated with methoxyacetic acid] results in increased cleavage of and results in increased activity of CASP7 protein (PMID 26006246)
- [1-aminomethylphosphonic acid co-treated with methoxyacetic acid] results in increased expression of CASP9 protein (PMID 26006246)
- [1-aminomethylphosphonic acid co-treated with methoxyacetic acid] results in decreased expression of CCND3 protein (PMID 26006246)
- [1-aminomethylphosphonic acid co-treated with methoxyacetic acid] results in increased expression of CDKN1A protein (PMID 26006246)
- [1-aminomethylphosphonic acid co-treated with methoxyacetic acid] results in increased cleavage of PARP1 protein (PMID 26006246)

Effects on cell and tissue processes:
- 1-aminomethylphosphonic acid results in increased negative regulation of cell population proliferation, in Prostate, Cell Line, Tumor (PMID 23983455)
- 1-aminomethylphosphonic acid results in increased negative regulation of mitotic cell cycle, in Prostate, Cell Line, Tumor (PMID 26006246)
- 1-aminomethylphosphonic acid results in increased positive regulation of apoptotic process, in Prostate, Cell Line, Tumor (PMID 23983455, 26006246)
- methoxyacetic acid promotes the reaction [1-aminomethylphosphonic acid results in increased positive regulation of apoptotic process], in Prostate, Cell Line, Tumor (PMID 26006246)
